MNXR131044: ribitol-5-phosphate 2-dehydrogenase (NADP(+))

Reaction: D-arabinose 5-phosphate (MNXM1137677) + NADPH (MNXM738702) = D-Arabinitol 5-phosphate (MNXM167545) + NADP(+) (MNXM5)
Not balanced or not checked.
Compounds:
- D-arabinose 5-phosphate (MNXM1137677; chebi:57693), C5H9O8P, charge -2, SMILES O=C[C@@H](O)[C@H](O)[C@H](O)COP(=O)([O-])[O-]
- NADPH (MNXM738702; chebi:57783), C21H26N7O17P3, charge -4, SMILES NC(=O)C1=CN([C@@H]2O[C@H](COP(=O)([O-])OP(=O)([O-])OC[C@H]3O[C@@H](N4C=NC5=C4N=CN=C5N)[C@H](OP(=O)([O-])[O-])[C@@H]3O)[C@@H](O)[C@H]2O)C=CC1
- D-Arabinitol 5-phosphate (MNXM167545; sabiorkM:27330)
- NADP(+) (MNXM5; chebi:58349), C21H25N7O17P3, charge -3, SMILES NC(=O)C1=CC=C[N+]([C@@H]2O[C@H](COP(=O)([O-])OP(=O)([O-])OC[C@H]3O[C@@H](N4C=NC5=C4N=CN=C5N)[C@H](OP(=O)([O-])[O-])[C@@H]3O)[C@@H](O)[C@H]2O)=C1
EC numbers: 1.1.1.405 (ribitol-5-phosphate 2-dehydrogenase (NADP(+)))

The same reaction in each source database:
- SABIO-RK 12058: H+ + NADPH + D-Arabinose 5-phosphate = NADP+ + D-Arabinitol 5-phosphate
